MNXR165623: (S)-stylopine synthase

Reaction: reduced [NADPH--hemoprotein reductase] + (S)-cheilanthifoline + O2 = oxidized [NADPH--hemoprotein reductase] + (S)-stylopine + 2 H2O
Not balanced or not checked.
Compounds:
- reduced [NADPH--hemoprotein reductase] (MNXM1090405; rheaG:11964)
- (S)-cheilanthifoline (MNXM1968; chebi:16233), C19H19NO4, charge 0, SMILES COC1=CC2=C(C=C1O)[C@@H]1CC3=C(CN1CC2)C1=C(C=C3)OCO1
- O2 (MNXM735438; chebi:15379), O2, charge 0, SMILES O=O
- oxidized [NADPH--hemoprotein reductase] (MNXM1090406; rheaG:11965)
- (S)-stylopine (MNXM2760; chebi:18285), C19H17NO4, charge 0, SMILES C1=C2C[C@H]3C4=C(C=C5OCOC5=C4)CCN3CC2=C2OCOC2=C1
- H2O (WATER; mnx:WATER), H2O, charge 0, SMILES [H]O[H]
EC numbers: 1.14.19.64 ((S)-stylopine synthase)

The same reaction in each source database:
- Rhea 13773: (S)-cheilanthifoline + reduced [NADPH--hemoprotein reductase] + O2 = (S)-stylopine + oxidized [NADPH--hemoprotein reductase] + 2 H2O + H(+)
